# Transferred to 1.14.14.95
EC 1.14.13.123
Class: Oxidoreductases > Acting on paired donors, with incorporation or reduction of molecular oxygen > With NADH or NADPH as one donor, and incorporation of one atom of oxygen into the other donor

Reactions in KEGG:
  (+)-Germacrene A + [Reduced NADPH---hemoprotein reductase] + Oxygen <=> Germacra-1(10),4,11(13)-trien-12-ol + [Oxidized NADPH---hemoprotein reductase] + H2O (R09549)

Comment:
  Transferred entry: germacrene A hydroxylase. Now EC 1.14.14.95, germacrene A hydroxylase

History:
  EC 1.14.13.123 created 2011, deleted 2018
